MNXR116751: RXN-11164.c

Reaction: demethylmenaquinone-7 + a reduced two electron carrier = 2-demethylmenaquinol-7 + Acceptor
Not balanced or not checked.
Compounds:
- demethylmenaquinone-7 (MNXM11332; chebi:183163), C45H62O2, charge 0, SMILES CC(C)=CCC/C(C)=C/CC/C(C)=C/CC/C(C)=C/CC/C(C)=C/CC/C(C)=C/CC/C(C)=C/CC1=CC(=O)C2=C(C=CC=C2)C1=O
- a reduced two electron carrier (MNXM36; metacycM:Donor-H2), H4*, charge 0, SMILES [H][*]([H])([H])[H]
- 2-demethylmenaquinol-7 (MNXM8528; chebi:64806), C45H64O2, charge 0, SMILES CC(C)=CCC/C(C)=C/CC/C(C)=C/CC/C(C)=C/CC/C(C)=C/CC/C(C)=C/CC/C(C)=C/CC1=CC(O)=C2C=CC=CC2=C1O
- Acceptor (MNXM8975; keggC:C00028)

The same reaction in each source database:
- MetaCyc RXN-11164: demethylmenaquinol-7 + an oxidized electron carrier = 2-demethylmenaquinone-7 + a reduced two electron carrier
- ModelSEED rxn21450 (RXN-11164.c): Acceptor + DMKH2-7 = DMK-7 + Donor-H2
